David2008 - Genome-scale metabolic network of Aspergillus nidulans (iHD666) (BioModels MODEL1507180016): genome-scale metabolic model of Aspergillus nidulans
David2008 - Genome-scale metabolic network of Aspergillus nidulans (iHD666)
This model is described in the article:
Analysis of Aspergillus nidulans metabolism at the genome-scale.
David H, Ozçelik IS, Hofmann G, Nielsen J.
BACKGROUND: Aspergillus nidulans is a member of a diverse group of filamentous fungi, sharing many of the properties of its close relatives with significance in the fields of medicine, agriculture and industry. Furthermore, A. nidulans has been a classical model organism for studies of development biology and gene regulation, and thus it has become one of the best-characterized filamentous fungi. It was the first Aspergillus species to have its genome sequenced, and automated gene prediction tools predicted 9,451 open reading frames (ORFs) in the genome, of which less than 10% were assigned a function. RESULTS: In this work, we have manually assigned functions to 472 orphan genes in the metabolism of A. nidulans, by using a pathway-driven approach and by employing comparative genomics tools based on sequence similarity. The central metabolism of A. nidulans, as well as biosynthetic pathways of relevant secondary metabolites, was reconstructed based on detailed metabolic reconstructions available for A. niger and Saccharomyces cerevisiae, and information on the genetics, biochemistry and physiology of A. nidulans. Thereby, it was possible to identify metabolic functions without a gene associated, and to look for candidate ORFs in the genome of A. nidulans by comparing its sequence to sequences of well-characterized genes in other species encoding the function of interest. A classification system, based on defined criteria, was developed for evaluating and selecting the ORFs am

The model has 1373 reactions, 732 metabolites and 0 genes. Metabolites by compartment: cell 732.

Subsystems (reactions, genes):
- Reactions with no subsystem: 1205, 0
- Exchange and demand reactions: 168, 0

Biomass reaction GROWTH: 1.51453 13GLUCAN + 19 ATP + 0.40759 CHIT + 0.00147 CLm + 0.00015 COA + 0.00131 DAGLY + 0.01218 DGDG + 0.02836 DNA + 0.04153 ERGOST + 0.00212 GLYCOGEN + 0.08952 GL + 0.00089 LPC + 0.0028 LPE + 0.00115 MAGLY + 0.05343 MGDG + 0.21333 MNT + 0.01152 PC + 0.02457 PE + 0.00029 PS + 3.50075 Protein + 0.18259 RNA + 0.00428 TAGLY + 0.00015 THF + 0.0083 ZYMST => 19 ADP + 19 PI